PIK3R1 (phosphoinositide-3-kinase regulatory subunit 1)
Homo sapiens, PhosphoSitePlus kinase-substrate dataset

Notation: residue and position, then seven residues on each side, with modifiable residues in lower case

Substrates (1):
- AKT1 (AKT serine/threonine kinase 1): S473 RPHFPQFsysAsGtA in Pkinase_C (in vivo)
